EC 2.5.1.135: validamine 7-phosphate valienyltransferase (BRENDA)
Reaction: GDP-valienol + validamine 7-phosphate = validoxylamine A 7'-phosphate + GDP
Class: Transferases > Transferring alkyl or aryl groups, other than methyl groups > Transferring alkyl or aryl groups, other than methyl groups (only sub-subclass identified to date)
Synonyms: pseudoglycosyltransferase, V7P synthase, validamine-7-phosphate valienyltransferase, validoxylamine A 7-phosphate synthase, valL, vldE
MetaCyc pathways: validamycin biosynthesis

Asamizu, S.; Yang, J.; Almabruk, K.H.; Mahmud, T. Pseudoglycosyltransferase catalyzes nonglycosidic C-N coupling in validamycin a biosynthesis (2011), J. Am. Chem. Soc., 133, 12124-12135.
Organisms: Streptomyces hygroscopicus subsp. limoneus
Protein: vldE (Q15JG1)
Natural substrates and products: GDP-valienol + validamine 7-phosphate -> validoxylamine A 7'-phosphate + GDP
Substrates and products: incubation of the enzyme with UDP- or GDP-glucose and glucose 6-phosphate does not give any product. No activity with validoxylamine A and UDP-glucose
KM: 0.0597 mM for GDP-valienol (at pH 7.5 and 30°C); 0.308 mM for validamine 7-phosphate (at pH 7.5 and 30°C)
kcat: 7 s-1 for GDP-valienol (at pH 7.5 and 30°C); 7 s-1 for validamine 7-phosphate (at pH 7.5 and 30°C)
Cloning: expressed in Escherichia coli BL21(DE3) cells
Purification: Ni-NTA resin column chromatography
Names used: pseudoglycosyltransferase; vldE

Cavalier, M.C.; Yim, Y.S.; Asamizu, S.; Neau, D.; Almabruk, K.H.; Mahmud, T.; Lee, Y.H. Mechanistic insights into validoxylamine A 7-phosphate synthesis by VldE using the structure of the entire product complex (2012), PLoS ONE, 7, e44934.
Organisms: Streptomyces hygroscopicus subsp. limoneus
Protein: vldE (Q15JG1)
Natural substrates and products: GDP-valienol + validamine 7-phosphate -> validoxylamine A 7'-phosphate + GDP
Subunits: homodimer (x-ray crystallography)
Crystal structure: in apo form, in complex with GDP, in complex with GDP and validoxylamine A 7'-phosphate, and in complex with GDP and trehalose, hanging drop vapor diffusion method, using 100 mM Tris-HCl, pH 8.0 with 18-35% polyethylene glycol 3350
Cloning: expressed in Escherichia coli BL21(DE3) cells
Purification: Ni-NTA column chromatography, and Superdex 200 gel filtration
Names used: validamine-7-phosphate valienyltransferase; vldE